A KEGG ortholog group

## Functional classification
* KEGG Orthology (KO) > Not Included in Pathway or Brite > Unclassified: metabolism > Enzymes with EC numbers
* Enzymes > 6. Ligases > 6.3  Forming carbon-nitrogen bonds > 6.3.1  Acid-D-ammonia (or amine) ligases (amide synthases) > 6.3.1.13  this ortholog

Name of this ortholog: L-cysteine:1D-myo-inositol 2-amino-2-deoxy-alpha-D-glucopyranoside ligase
KEGG ortholog K15526
Symbol: mshC
EC: 6.3.1.13

## Genes in model organisms
* Mycobacterium tuberculosis H37Rv: mshC

## Cross-references
* COG: COG0215
* GO: 0035446

## References
* Newton GL et al. The glycosyltransferase gene encoding the enzyme catalyzing the first step of mycothiol biosynthesis (mshA). J Bacteriol 185:3476-9 (2003) doi:10.1128/JB.185.11.3476-3479.2003
* Newton GL et al. Biosynthesis and functions of mycothiol, the unique protective thiol of Actinobacteria. Microbiol Mol Biol Rev 72:471-94 (2008) doi:10.1128/MMBR.00008-08
